Microbial engineering to produce fatty alcohols and alkanes
Microbial engineering to produce fatty alcohols and alkanes. Ashima Sharma, et al. J Ind Microbiol Biotechnol. 2021 Apr;48(1-2):kuab011. PMC9126278, F1

Schematic representation of fatty alcohol biosynthetic pathways. The β-oxidation pathway is comprising of FadA (ketoacyl-CoA thiolase), FadB (fatty acid oxidation complex subunit alpha), FadD (long chain fatty acid CoA ligase), and FadE (acyl-CoA dehydrogenase).
